Relations of Homo sapiens 5-S-cysteinyldopaquinone zwitterion in HumanCyc, through Pathway Commons
These relations were computed from reaction records, so a cited paper may support only one of the underlying steps.

5-S-cysteinyldopaquinone zwitterion is produced from Cysteinyldopa; L-dopaquinone zwitterion.